A compound

## Properties
Formula: C11H17N3O
Exact mass: 207.1372
Mol weight: 207.27

The compound described above: Alchornine
KEGG compound C10567

## Cross-references
CAS: 25819-91-4
PubChem: 12750
ChEBI: 2552
KNApSAcK: C00002312
NIKKAJI: J2.376.414H
